mtDNA stability and decay
Mus musculus, MitoCarta3.0 (Rath et al. 2021, PMID:33174596)

Parent terms: is a mtDNA maintenance

Members (3):
- Endog (endonuclease G): (intermembrane space)
- Exog (exo/endonuclease G): (inner membrane)
- Mgme1 (mitochondrial genome maintenance exonuclease 1): (matrix)
